MIR3158-2 (Homo sapiens): relations recorded in Comparative Toxicogenomics Database

MIR3158-2 is affected by sodium arsenite [PMID 34032870].